Hierarchy: ICD-11 International Classification of Diseases (part 9 of 21)
KEGG BRITE hierarchy br08411

13 Diseases of the digestive system:
    DB35.1 Inflammatory polyp of large intestine
    DB35.2 Benign lymphoid polyp of large intestine
    DB35.3 Hamartomatous polyp of large intestine
    DB35.4 Inflammatory fibroid polyp of large intestine
    DB35.Y Other specified polyp of large intestine
    DB35.Z Polyp of large intestine, unspecified
  DB36 Certain infections of the large intestine
    DB36.0 Colonic abscess
    DB36.1 Rectal abscess
      DB36.10 Perirectal abscess
      DB36.11 Ischiorectal abscess
      DB36.12 Rectal cellulitis
    DB36.Y Other specified infections of the large intestine
    DB36.Z Infections of the large intestine, unspecified
  DB3Y Other specified diseases of large intestine
  DB3Z Diseases of large intestine, unspecified
Diseases of anal canal
  Acquired anatomical alterations of the anal canal
    DB50 Fissure or fistula of anal regions
      DB50.0 Anal fissure
      DB50.1 Anal fistula
      DB50.2 Anorectal fistula
      DB50.Y Other specified fissure or fistula of anal regions
      DB50.Z Fissure or fistula of anal regions, unspecified
    DB51 Stenosis of anal canal
    DB52 Ulcer of anus
    DB53 Anal prolapse
    DB5Y Other specified acquired anatomical alterations of the anal canal
    DB5Z Acquired anatomical alterations of the anal canal, unspecified
  Haemorrhoids or perianal venous conditions
    DB60 Haemorrhoids
      DB60.0 First degree haemorrhoids
      DB60.1 Second degree haemorrhoids
      DB60.2 Third degree haemorrhoids
      DB60.3 Fourth degree haemorrhoids
      DB60.Z Haemorrhoids, unspecified
    DB61 Perianal venous thrombosis
    DB62 Residual haemorrhoidal skin tags
    DB6Y Other specified haemorrhoids or perianal venous conditions
    DB6Z Haemorrhoids or perianal venous conditions, unspecified
  DB70 Infections of the anal region
    DB70.0 Abscess of anal region
      DB70.00 Anal abscess
      DB70.01 Anorectal abscess
      DB70.02 Intrasphincteric abscess
      DB70.0Y Other specified abscess of anal region
      DB70.0Z Abscess of anal region, unspecified
    DB70.Y Other specified infections of the anal region
    DB70.Z Infections of the anal region, unspecified
  DB71 Anal polyp
    DB71.0 Inflammatory anal polyp
    DB71.1 Lymphoid polyp
    DB71.2 Hypertrophied anal papillae
    DB71.Y Other specified anal polyp
    DB71.Z Anal polyp, unspecified
  DB72 Certain specified diseases of anal canal
    DB72.0 Anal spasm
  DB7Y Other specified diseases of anal canal
  DB7Z Diseases of anal canal, unspecified
Diseases of liver
  DB90 Infectious liver disease
    DB90.0 Abscess of liver
    DB90.Y Other specified infectious liver disease
    DB90.Z Infectious liver disease, unspecified
  DB91 Acute or subacute hepatic failure
    DB91.0 Acute or subacute hepatic failure due to hepatitis virus
    DB91.1 Other acute or subacute hepatic failure
    DB91.Z Acute or subacute hepatic failure, unspecified
  DB92 Non-alcoholic fatty liver disease
    DB92.0 Non-alcoholic fatty liver disease without non-alcoholic steatohepatitis
    DB92.1 Non-alcoholic steatohepatitis
    DB92.Y Other specified non-alcoholic fatty liver disease
    DB92.Z Non-alcoholic fatty liver disease, unspecified
  DB93 Hepatic fibrosis or cirrhosis
    DB93.0 Hepatic fibrosis
    DB93.1 Hepatic cirrhosis
    DB93.2 Certain specified fibrosis or cirrhosis of liver
      DB93.20 Hereditary North American Indian childhood cirrhosis
      DB93.21 Idiopathic copper-associated cirrhosis
    DB93.Y Other specified hepatic fibrosis or cirrhosis
  DB94 Alcoholic liver disease
    DB94.0 Alcoholic fatty liver
    DB94.1 Alcoholic hepatitis
      DB94.10 Alcoholic hepatitis with cirrhosis
      DB94.1Y Other specified alcoholic hepatitis
      DB94.1Z Alcoholic hepatitis, unspecified
    DB94.2 Alcoholic liver fibrosis
    DB94.3 Alcoholic cirrhosis of liver without hepatitis
    DB94.Y Other specified alcoholic liver disease
    DB94.Z Alcoholic liver disease, unspecified
  DB95 Drug-induced or toxic liver disease
    DB95.0 Drug-induced or toxic liver disease with acute hepatic necrosis or acute hepatitis
    DB95.1 Drug-induced or toxic liver disease with chronic hepatitis
      DB95.10 Drug-induced or toxic liver disease with chronic hepatitis with cirrhosis
      DB95.11 Drug-induced or toxic liver disease with chronic hepatitis without cirrhosis
      DB95.1Z Drug-induced or toxic liver disease with chronic hepatitis, unspecified
    DB95.2 Drug-induced or toxic liver disease with cholestasis
      DB95.20 Chronic drug-induced or toxic liver disease with cholestasis
      DB95.2Y Other specified drug-induced or toxic liver disease with cholestasis
      DB95.2Z Drug-induced or toxic liver disease with cholestasis, unspecified
    DB95.3 Drug-induced or toxic liver disease with fatty liver
      DB95.30 Drug-induced or toxic liver disease with chronic fatty liver disease
      DB95.3Y Other specified drug-induced or toxic liver disease with fatty liver
      DB95.3Z Drug-induced or toxic liver disease with fatty liver, unspecified
    DB95.4 Drug-induced or toxic liver disease with granulomatous hepatitis
    DB95.5 Drug-induced or toxic liver disease with fibrosis or cirrhosis of liver
    DB95.6 Drug-induced or toxic liver disease with vascular disorders of the liver
    DB95.7 Drug-induced or toxic liver disease with liver tumours
    DB95.Y Other specified drug-induced or toxic liver disease
    DB95.Z Drug-induced or toxic liver disease, unspecified
  DB96 Autoimmune liver disease
    DB96.0 Autoimmune hepatitis
    DB96.1 Primary biliary cholangitis
      DB96.10 Primary biliary cholangitis with overlap syndrome
      DB96.1Y Other specified primary biliary cholangitis
      DB96.1Z Primary biliary cholangitis, unspecified
    DB96.2 Primary sclerosing cholangitis
      DB96.20 Primary sclerosing cholangitis with cirrhosis
      DB96.2Y Other specified primary sclerosing cholangitis
      DB96.2Z Primary sclerosing cholangitis, unspecified
    DB96.Y Other specified autoimmune liver disease
    DB96.Z Autoimmune liver disease, unspecified
  DB97 Certain specified inflammatory liver diseases
    DB97.0 Idiopathic granulomatous hepatitis
    DB97.1 Hepatic berylliosis
    DB97.2 Chronic hepatitis, not elsewhere classified
    DB97.Y Other specified inflammatory liver disease
    DB97.Z Inflammatory liver disease, unspecified
  DB98 Vascular disorders of the liver
    DB98.0 Infarction of liver
    DB98.1 Peliosis hepatis
    DB98.2 Nodular regenerative hyperplasia of liver
    DB98.3 Portal vein thrombosis
    DB98.4 Splenic vein thrombosis
    DB98.5 Budd-Chiari syndrome
    DB98.6 Hepatic veno-occlusive disease
    DB98.7 Portal hypertension
      DB98.70 Idiopathic portal hypertension
      DB98.71 Non-cirrhotic portal fibrosis
      DB98.72 Partial nodular transformation of liver
      DB98.73 Splanchnic arteriovenous fistula
      DB98.74 Secondary portal hypertension
      DB98.7Y Other specified portal hypertension
      DB98.7Z Portal hypertension, unspecified
    DB98.8 Passive congestion of liver
    DB98.9 Hepatic artery aneurysm
    DB98.A Hepatic haemorrhage
    DB98.B Ischaemia reperfusion injury of liver
    DB98.Y Other specified vascular disorders of the liver
    DB98.Z Vascular disorders of the liver, unspecified
  DB99 Certain specified diseases of liver
    DB99.0 Chronic liver disease
    DB99.1 Hepatic cyst
      DB99.10 Polycystic liver disease
      DB99.1Y Other specified hepatic cyst
      DB99.1Z Hepatic cyst, unspecified
    DB99.2 Hepatorenal syndrome
    DB99.3 Portopulmonary hypertension
    DB99.4 Hepatopulmonary syndrome
    DB99.5 Hepatic encephalopathy
    DB99.6 Intrahepatic cholestasis, not elsewhere classified
      DB99.60 Cholestasis of parenteral nutrition
      DB99.6Y Other specified intrahepatic cholestasis
      DB99.6Z Intrahepatic cholestasis, unspecified
    DB99.7 Hepatic failure without mention whether acute or chronic
    DB99.8 Chronic hepatic failure
    DB99.Y Other specified diseases of liver
  DB9Z Diseases of liver, unspecified
Diseases of gallbladder or biliary tract
  DC10 Acquired anatomical alterations of gallbladder or bile ducts
    DC10.0 Obstruction of gallbladder or bile ducts
      DC10.00 Obstruction of cystic duct
      DC10.01 Obstruction of gall bladder
      DC10.02 Obstruction of bile duct
      DC10.0Y Other specified obstruction of gallbladder or bile ducts
      DC10.0Z Obstruction of gallbladder or bile ducts, unspecified
    DC10.1 Hydrops of gallbladder
    DC10.2 Fistula of gallbladder or bile duct
    DC10.3 Polyp of gallbladder
    DC10.4 Cholesterolosis of gallbladder
    DC10.Y Other specified acquired anatomical alterations of gallbladder or bile ducts
    DC10.Z Acquired anatomical alterations of gallbladder or bile ducts, unspecified
  DC11 Cholelithiasis
    DC11.0 Calculus of gallbladder or cystic duct with acute cholecystitis
    DC11.1 Calculus of gallbladder or cystic duct with other cholecystitis
    DC11.2 Calculus of gallbladder or cystic duct with cholangitis
    DC11.3 Calculus of gallbladder or cystic duct without cholecystitis or cholangitis
    DC11.4 Calculus of bile duct with cholangitis
    DC11.5 Calculus of bile duct with cholecystitis
    DC11.6 Calculus of bile duct without cholangitis or cholecystitis
    DC11.7 Intrahepatic cholelithiasis
    DC11.Y Other specified cholelithiasis
    DC11.Z Cholelithiasis, unspecified
  DC12 Cholecystitis
    DC12.0 Acute cholecystitis
      DC12.00 Acute on chronic cholecystitis
      DC12.0Y Other specified acute cholecystitis
      DC12.0Z Acute cholecystitis, unspecified
    DC12.1 Chronic cholecystitis
    DC12.Y Other specified cholecystitis
    DC12.Z Cholecystitis, unspecified
  DC13 Cholangitis
  DC14 Certain specified biliary diseases
    DC14.0 Haemorrhage of bile duct
    DC14.1 Postcholecystectomy syndrome
    DC14.2 Dyskinesia of sphincter of Oddi
    DC14.3 Adenomyomatosis of gallbladder
  DC1Y Other specified diseases of gallbladder or biliary tract
  DC1Z Diseases of gallbladder or biliary tract, unspecified
Diseases of pancreas
  DC30 Cystic diseases of the pancreas
    DC30.0 Cyst of pancreas
    DC30.1 Pseudocyst of pancreas
    DC30.Y Other specified cystic diseases of the pancreas
    DC30.Z Cystic diseases of the pancreas, unspecified
  DC31 Acute pancreatitis
    DC31.0 Acute idiopathic pancreatitis
    DC31.1 Acute alcohol-induced pancreatitis
    DC31.2 Acute biliary pancreatitis
    DC31.3 Acute drug-induced pancreatitis
    DC31.4 Hereditary acute pancreatitis
    DC31.5 Acute exacerbation of chronic pancreatitis
    DC31.Y Other specified acute pancreatitis
    DC31.Z Acute pancreatitis, unspecified
  DC32 Chronic pancreatitis
    DC32.0 Calcific pancreatitis
    DC32.1 Groove pancreatitis
    DC32.2 Hereditary chronic pancreatitis
    DC32.3 Chronic alcohol-induced pancreatitis
    DC32.4 Chronic idiopathic pancreatitis
    DC32.5 Tropical pancreatitis
    DC32.Y Other specified chronic pancreatitis
    DC32.Z Chronic pancreatitis, unspecified
  DC33 Autoimmune pancreatitis
  DC34 Obstructive pancreatitis
  DC35 Certain specified diseases of pancreas
    DC35.0 Atrophy of pancreas
    DC35.1 Secondary pancreatic insufficiency
    DC35.2 Pancreatic steatorrhoea
  DC3Y Other specified diseases of pancreas
  DC3Z Diseases of pancreas, unspecified
Diseases of peritoneum
  DC50 Peritonitis
    DC50.0 Primary peritonitis
      DC50.00 Spontaneous bacterial peritonitis
      DC50.0Y Other specified primary peritonitis
      DC50.0Z Primary peritonitis, unspecified
    DC50.1 Secondary peritonitis
      DC50.10 Eosinophilic peritonitis
      DC50.11 Mesenteric peritonitis
      DC50.12 Chronic proliferative peritonitis
      DC50.13 Peritonitis due to Streptococcus pneumoniae
      DC50.1Y Other specified secondary peritonitis
      DC50.1Z Secondary peritonitis, unspecified
    DC50.2 Peritoneal abscess
    DC50.Z Peritonitis, unspecified
  DC51 Certain specified disorders of peritoneum or retroperitoneum
    DC51.0 Chylous ascites
    DC51.1 Peritoneal adhesions
    DC51.2 Haemoperitoneum
    DC51.Y Other specified disorders of peritoneum or retroperitoneum
  DC5Z Diseases of peritoneum, unspecified
Diverticular disease of intestine
  Diverticular disease of small intestine
    DC70 Diverticulitis of small intestine
      DC70.0 Diverticulitis of small intestine with complication
        DC70.00 Diverticulitis of small intestine with perforation or abscess
        DC70.0Y Diverticulitis of small intestine with other specified complication
        DC70.0Z Diverticulitis of small intestine with unspecified complication
      DC70.1 Diverticulitis of small intestine without complication
      DC70.Z Diverticulitis of small intestine without specification of presence of complications
    DC71 Diverticulosis of small intestine
      DC71.0 Diverticulosis of small intestine with haemorrhage
      DC71.1 Diverticulosis of small intestine without haemorrhage
      DC71.Z Diverticulosis of small intestine, unspecified
    DC72 Diverticulum of small intestine
      DC72.0 Diverticulum of small intestine with haemorrhage
      DC72.1 Diverticulum of small intestine without haemorrhage
      DC72.Z Diverticulum of small intestine, no specification about presence or absence of haemorrhage
  Diverticular disease of large intestine
    DC80 Diverticulitis of large intestine
      DC80.0 Diverticulitis of large intestine with complication
        DC80.00 Diverticulitis of large intestine with perforation or abscess
        DC80.0Y Diverticulitis of large intestine with other specified complication
        DC80.0Z Diverticulitis of large intestine with unspecified complication
      DC80.1 Diverticulitis of large intestine without complication
      DC80.Z Diverticulitis of large intestine without specification of presence of complications
    DC81 Diverticulosis of large intestine
      DC81.0 Diverticulosis of large intestine with haemorrhage
      DC81.1 Diverticulosis of large intestine without haemorrhage
      DC81.Z Diverticulosis of large intestine, unspecified
    DC82 Diverticulum of large intestine
      DC82.0 Diverticulum of large intestine with haemorrhage
      DC82.1 Diverticulum of large intestine without haemorrhage
      DC82.Z Diverticulum of large intestine, unspecified
  Diverticular disease of intestine of overlapping sites
    DC90 Diverticular disease of small and large intestine
  Diverticular disease of unspecified part of intestine
    DD00 Diverticulitis of unspecified part of intestine
      DD00.0 Diverticulitis of unspecified part of intestine with complication
        DD00.00 Diverticulitis of unspecified part of intestine with perforation or abscess
        DD00.0Y Diverticulitis of unspecified part of intestine with other specified complication
        DD00.0Z Diverticulitis of unspecified part of intestine with unspecified complication
      DD00.1 Diverticulitis of unspecified part of intestine without complication
      DD00.Z Diverticulitis of unspecified part of intestine without specification of presence or absence of complications
    DD01 Diverticulosis of unspecified part of intestine
      DD01.0 Diverticulosis of unspecified part of intestine with haemorrhage
      DD01.1 Diverticulosis of unspecified part of intestine without haemorrhage
      DD01.Z Diverticulosis of unspecified part of intestine, unspecified
    DD02 Diverticulum of unspecified part of intestine
      DD02.0 Diverticular disease of unspecified part of intestine with haemorrhage
      DD02.1 Diverticulum of unspecified part of intestine without complication
      DD02.Z Diverticulum of unspecified part of intestine, unspecified
  DD1Z Diverticular disease of intestine, unspecified
Ischaemic vascular disorders of intestine
  DD30 Acute vascular disorders of intestine
    DD30.0 Acute mesenteric arterial infarction
    DD30.1 Acute mesenteric arterial ischaemia
    DD30.2 Acute mesenteric venous occlusion
    DD30.Y Other specified acute vascular disorders of intestine
    DD30.Z Acute vascular disorders of intestine, unspecified
  DD31 Chronic vascular disorders of intestine
    DD31.0 Non-occlusive mesenteric ischaemia
      DD31.00 Ischaemic colitis
      DD31.0Y Other specified non-occlusive mesenteric ischaemia
      DD31.0Z Non-occlusive mesenteric ischaemia, unspecified
    DD31.Y Other specified chronic vascular disorders of intestine
    DD31.Z Chronic vascular disorders of intestine, unspecified
  DD3Y Other specified ischaemic vascular disorders of intestine
  DD3Z Ischaemic vascular disorders of intestine, unspecified
Hernias
  DD50 Non-abdominal wall hernia
    DD50.0 Diaphragmatic hernia
    DD50.1 Pelvic hernia
    DD50.2 Intra-abdominal hernia
      DD50.20 Primary intra-abdominal hernia
      DD50.21 Secondary intra-abdominal hernia
      DD50.2Y Other specified intra-abdominal hernia
      DD50.2Z Intra-abdominal hernia, unspecified
    DD50.Y Other specified non-abdominal wall hernia
    DD50.Z Non-abdominal wall hernia, unspecified
  DD51 Inguinal hernia
  DD52 Femoral hernia
  DD53 Umbilical hernia
  DD54 Paraumbilical hernia
  DD55 Epigastric hernia
  DD56 Incisional hernia
  DD57 Parastomal hernia
  DD5Y Other specified hernias
  DD5Z Hernias, unspecified
Inflammatory bowel diseases
  DD70 Crohn disease
    DD70.0 Crohn disease of upper gastrointestinal tract
    DD70.1 Crohn disease of small intestine
    DD70.2 Crohn disease of appendix
    DD70.3 Crohn disease of large intestine
    DD70.4 Crohn disease of anal region
    DD70.5 Crohn disease of both small and large intestine
    DD70.6 Crohn disease of anastomotic sites
    DD70.Y Crohn disease of other specified site
    DD70.Z Crohn disease, unspecified site
  DD71 Ulcerative colitis
    DD71.0 Ulcerative pancolitis
    DD71.1 Left sided ulcerative colitis
    DD71.2 Ulcerative rectosigmoiditis
    DD71.3 Ulcerative proctitis
    DD71.Y Other specified ulcerative colitis
    DD71.Z Ulcerative colitis, unspecified
  DD72 Indeterminate colitis
  DD7Y Other specified inflammatory bowel diseases
  DD7Z Inflammatory bowel diseases, unspecified
Functional gastrointestinal disorders
  DD90 Functional oesophageal or gastroduodenal disorders
    DD90.0 Globus
    DD90.1 Functional swallowing disorder
    DD90.2 Functional heartburn
    DD90.3 Functional dyspepsia
    DD90.4 Functional nausea or vomiting
    DD90.5 Functional belching disorders
    DD90.6 Adult rumination syndrome
    DD90.Y Other specified functional oesophageal or gastroduodenal disorders
    DD90.Z Functional oesophageal or gastroduodenal disorders, unspecified
  DD91 Irritable bowel syndrome or certain specified functional bowel disorders
    DD91.0 Irritable bowel syndrome
      DD91.00 Irritable bowel syndrome, constipation predominant
      DD91.01 Irritable bowel syndrome, diarrhoea predominant
      DD91.02 Irritable bowel syndrome, mixed type
      DD91.03 Irritable bowel syndrome, unsubtyped
      DD91.0Z Irritable bowel syndrome, type unspecified
    DD91.1 Functional constipation
    DD91.2 Functional diarrhoea
    DD91.3 Functional bloating
    DD91.4 Functional abdominal pain syndrome
    DD91.Y Other specified irritable bowel syndrome or functional bowel disorders
    DD91.Z Irritable bowel syndrome or functional bowel disorders, unspecified
  DD92 Functional anorectal disorders
    DD92.0 Functional faecal incontinence
    DD92.1 Functional anorectal pain
    DD92.2 Functional defaecation disorders
    DD92.Y Other specified functional anorectal disorders
    DD92.Z Functional anorectal disorders, unspecified
  DD93 Functional digestive disorders of infants, toddlers or children
    DD93.0 Infant regurgitation
    DD93.1 Infantile colic
    DD93.2 Infant dyschezia
    DD93.Y Other functional digestive disorders of infants, neonates or toddlers
    DD93.Z Functional digestive disorders of infants, toddlers or children, unspecified
  DD94 Functional gallbladder disorder
  DD95 Functional sphincter of Oddi disorder
  DD9Y Other specified functional gastrointestinal disorders
  DD9Z Functional gastrointestinal disorders, unspecified
Postprocedural disorders of digestive system
  DE10 Vomiting following gastrointestinal surgery
  DE11 Dumping syndrome
  DE12 Malfunction or complication of external stoma of digestive organs
    DE12.0 Colostomy or enterostomy malfunction or complication
    DE12.1 Gastrostomy malfunction
  DE13 Postsurgical malabsorption, not elsewhere classified
DE2Y Other specified diseases of the digestive system
DE2Z Diseases of the digestive system, unspecified

14 Diseases of the skin:
Certain skin disorders attributable to infection or infestation
  Certain skin disorders attributable to viral infection
    Viral exanthems
      EA00 Viral exanthem due to unknown or unspecified agent
      EA0Y Viral exanthem due to other specified virus
    Certain dermatoses with suspected viral aetiology
      EA10 Pityriasis rosea
      EA11 Papular purpuric gloves and socks syndrome
      EA12 Infantile papular acrodermatitis
    Dermatoses from distant or systemic viral infection
      EA20 Necrolytic acral erythema
    EA3Z Unspecified skin disorder attributable to viral infection
  Certain skin disorders attributable to bacterial infection
    Predominantly tropical or subtropical bacterial infections affecting skin
      EA40 Tropical phagedaenic ulcer
    EA50 Toxin-mediated cutaneous reactions to distant or systemic bacterial infection
      EA50.0 Erythema marginatum rheumaticum
      EA50.1 Streptococcal toxin-mediated perineal erythema
      EA50.2 Staphylococcal scalded skin syndrome
      EA50.3 Staphylococcal scarlatina
      EA50.Y Other specified toxin-mediated cutaneous reactions to distant or systemic bacterial infection
      EA50.Z Toxin-mediated cutaneous reactions to distant or systemic bacterial infection, unspecified
    EA51 Skin complications of BCG immunisation
    EA5Y Cutaneous involvement by other specified bacterial infection
    EA5Z Cutaneous involvement by unspecified bacterial infection
  EA60 Certain skin disorders attributable to fungal infection
    EA60.0 Subcutaneous mycoses
    EA60.1 Systemic mycoses affecting skin
    EA60.Y Skin involvement in other specified fungal infection
    EA60.Z Fungal infection of the skin, unspecified
  EA6Y Cutaneous involvement by other specified infection or infestation
Inflammatory dermatoses
  Dermatitis or eczema
    EA80 Atopic eczema
      EA80.0 Infantile atopic eczema
      EA80.1 Childhood atopic eczema
      EA80.2 Adult atopic eczema
      EA80.Y Other specified forms of atopic eczema
      EA80.Z Atopic eczema, unspecified
    EA81 Seborrhoeic dermatitis and related conditions
      EA81.0 Seborrhoeic dermatitis of face
      EA81.1 Seborrhoeic dermatitis of the scalp
      EA81.Y Seborrhoeic dermatosis of other specified type or distribution
      EA81.Z Seborrhoeic dermatitis, unspecified
    EA82 Nummular dermatitis
    EA83 Lichen simplex or lichenification
      EA83.0 Lichen simplex
        EA83.00 Lichen simplex of vulva
        EA83.01 Lichen simplex of male genitalia
        EA83.02 Perianal lichen simplex
        EA83.0Y Lichen simplex of other specified site
        EA83.0Z Lichen simplex of unspecified site
      EA83.1 Secondary lichenification
    EA84 Asteatotic eczema
    EA85 Dermatitis or eczema of hands or feet
      EA85.0 Vesicular dermatitis of hands or feet
      EA85.1 Hyperkeratotic dermatitis of hands or feet
      EA85.2 Dermatitis of hands
        EA85.20 Atopic eczema of hands
        EA85.2Y Other specified dermatitis of hands
        EA85.2Z Dermatitis of hands, unspecified
      EA85.3 Dermatitis of feet
    EA86 Dermatitis or eczema of lower legs
      EA86.0 Stasis dermatitis of lower legs
      EA86.Z Dermatitis or eczema of lower legs, unspecified
    EA87 Dermatitis or eczema of anogenital region
      EA87.0 Dermatitis or eczema of male genitalia
      EA87.1 Dermatitis or eczema of female genitalia
      EA87.2 Dermatitis or eczema of perianal area
      EA87.Z Dermatitis or eczema of anogenital region, unspecified
    EA88 Miscellaneous specified eczematous dermatoses
      EA88.0 Infectious dermatitis
        EA88.00 Human T-cell lymphotropic virus type 1 associated infective dermatitis of childhood
        EA88.0Y Other specified infectious dermatitis
        EA88.0Z Infectious dermatitis, unspecified
      EA88.1 Post traumatic eczema
      EA88.2 Disseminated secondary eczema
      EA88.3 Secondary eczema
      EA88.4 Pityriasis alba
    EA89 Generalised eczematous dermatitis of unspecified type
    EA8Y Other specified eczematous dermatosis
    EA8Z Dermatitis or eczema, unspecified
  Papulosquamous dermatoses
    EA90 Psoriasis
      EA90.0 Plaque psoriasis
      EA90.1 Guttate psoriasis
      EA90.2 Unstable psoriasis
      EA90.3 Erythrodermic psoriasis
      EA90.4 Pustular psoriasis
        EA90.40 Generalised pustular psoriasis
        EA90.41 Acropustulosis of Hallopeau
        EA90.42 Palmoplantar pustulosis
        EA90.4Y Other specified pustular psoriasis
        EA90.4Z Pustular psoriasis, unspecified
      EA90.5 Psoriasis of specified site or distribution
        EA90.50 Scalp psoriasis
        EA90.51 Nail psoriasis
        EA90.52 Flexural and intertriginous psoriasis
        EA90.53 Anogenital psoriasis
        EA90.5Y Psoriasis of other specified site or distribution
      EA90.Y Other specified forms of psoriasis
      EA90.Z Psoriasis of unspecified type
    EA91 Lichen planus
      EA91.0 Acute eruptive lichen planus
      EA91.1 Hypertrophic lichen planus
      EA91.2 Follicular lichen planus
      EA91.3 Lichen planus of genital skin and mucous membranes
      EA91.4 Lichen planus and lichenoid reactions of oral mucosa
        EA91.40 Non-erosive lichen planus of oral mucosa
        EA91.41 Erosive oral lichen planus
        EA91.42 Oral lichen planus, unspecified
        EA91.43 Lichenoid mucositis
        EA91.4Y Other specified lichenoid reactions of oral mucosa
      EA91.5 Lichen planus of the nails
      EA91.6 Subacute lichen planus
      EA91.Y Other specified lichen planus
      EA91.Z Lichen planus of unspecified type
    EA92 Lichenoid dermatoses
    EA93 Pityriasis lichenoides
    EA94 Pityriasis rubra pilaris
    EA95 Small plaque parapsoriasis
  Urticaria, angioedema or other urticarial disorders
    EB00 Spontaneous urticaria
      EB00.0 Acute urticaria
      EB00.1 Chronic urticaria
      EB00.Z Spontaneous urticaria, unspecified
    EB01 Inducible urticaria or angioedema
      EB01.0 Dermographism
      EB01.1 Cold urticaria
      EB01.2 Delayed pressure urticaria
      EB01.3 Contact urticaria
      EB01.Y Other specified forms of inducible urticaria or angioedema
      EB01.Z Inducible urticaria or angioedema, unspecified
    EB02 Cholinergic urticaria or related conditions
      EB02.0 Cholinergic urticaria
      EB02.Y Other conditions mediated by cholinergic activation
    EB03 Syndromes with urticarial reactions or angioedema
    EB04 Idiopathic angioedema
    EB05 Urticaria of unspecified type
    EB0Y Other specified urticarial disorders
  Inflammatory erythemas and other reactive inflammatory dermatoses
    EB10 Diffuse inflammatory erythemas
    EB11 Annular erythema
    EB12 Erythema multiforme
      EB12.0 Cutaneous erythema multiforme
      EB12.1 Mucocutaneous erythema multiforme
      EB12.Y Other specified erythema multiforme
      EB12.Z Erythema multiforme, unspecified
    EB13 Stevens-Johnson syndrome or toxic epidermal necrolysis
      EB13.0 Stevens-Johnson syndrome
      EB13.1 Toxic epidermal necrolysis
      EB13.2 Stevens-Johnson and toxic epidermal necrolysis overlap syndrome
    Neutrophilic dermatoses
      EB20 Acute febrile neutrophilic dermatosis
      EB21 Pyoderma gangrenosum
      EB2Y Other specified neutrophilic dermatoses
    EB30 Eosinophilic cellulitis
    EB31 Erythema nodosum
  Immunobullous diseases of the skin
    EB40 Pemphigus
      EB40.0 Pemphigus vulgaris
        EB40.00 Oral pemphigus
        EB40.0Y Other specified pemphigus vulgaris
        EB40.0Z Pemphigus vulgaris, unspecified
      EB40.1 Pemphigus foliaceus
      EB40.2 Paraneoplastic pemphigus
      EB40.Y Other specified pemphigus
      EB40.Z Pemphigus, unspecified
    EB41 Pemphigoid
      EB41.0 Bullous pemphigoid
      EB41.1 Mucous membrane pemphigoid
      EB41.Y Other specified pemphigoid
      EB41.Z Pemphigoid, unspecified
    EB42 Linear IgA bullous dermatosis
    EB43 Epidermolysis bullosa acquisita
    EB44 Dermatitis herpetiformis
    EB4Y Other specified immunobullous disorder
  Cutaneous lupus erythematosus
    EB50 Subacute cutaneous lupus erythematosus
    EB51 Chronic cutaneous lupus erythematosus
      EB51.0 Discoid lupus erythematosus
      EB51.Y Other specified chronic cutaneous lupus erythematosus
      EB51.Z Chronic cutaneous lupus erythematosus, unspecified
    EB5Z Cutaneous lupus erythematosus of unspecified type
  Scarring or sclerosing inflammatory dermatoses
    EB60 Lichen sclerosus
      EB60.0 Lichen sclerosus of vulva
      EB60.1 Lichen sclerosus of penis
      EB60.Y Lichen sclerosus of other specified sites
      EB60.Z Lichen sclerosus, unspecified
    EB61 Morphoea
      EB61.0 Plaque morphoea
      EB61.1 Linear morphoea
      EB61.Y Other specified forms of morphoea
      EB61.Z Morphoea, unspecified
  EB7Y Other specified inflammatory dermatoses
Metabolic or nutritional disorders affecting the skin
  EB90 Dermatoses resulting from disturbed metabolic processes
    EB90.0 Diabetic skin lesions
    EB90.1 Cutaneous mucinosis
      EB90.10 Pretibial myxoedema
      EB90.11 Lichen myxoedematosus
      EB90.12 Reticular erythematous mucinosis
      EB90.1Y Other specified forms of cutaneous mucinosis
    EB90.2 Cutaneous or subcutaneous xanthomata
      EB90.20 Plane xanthoma
      EB90.21 Tuberous xanthoma
      EB90.22 Eruptive xanthoma
      EB90.23 Tendinous xanthoma
      EB90.2Z Cutaneous or subcutaneous xanthomata of unspecified type
    EB90.3 Porphyria or pseudoporphyria affecting the skin
      EB90.30 Pseudoporphyria
      EB90.3Y Other specified porphyria or pseudoporphyria affecting the skin
    EB90.4 Calcification of skin or subcutaneous tissue
      EB90.40 Dystrophic calcification of the skin of uncertain or unspecified aetiology
      EB90.41 Calcific panniculitis
      EB90.42 Calcific arteriolopathy
      EB90.4Y Other specified calcification of skin or subcutaneous tissue
  EB9Y Other specified metabolic or nutritional disorders affecting the skin
Genetic or developmental disorders affecting the skin
  Genetic syndromes affecting the skin
    EC10 Genetic syndromes with poikiloderma
    EC1Y Other specified genetic syndromes affecting the skin
  EC20 Genetic disorders of keratinisation
    EC20.0 Non-syndromic ichthyosis
      EC20.00 Ichthyosis vulgaris
      EC20.01 X-linked ichthyosis
      EC20.02 Autosomal recessive congenital ichthyosis
      EC20.03 Keratinopathic ichthyoses
      EC20.0Y Other specified or unclassifiable non-syndromic ichthyosis
    EC20.1 Hereditary skin peeling
    EC20.2 Hereditary acantholytic dermatoses
    EC20.3 Hereditary palmoplantar keratodermas
      EC20.30 Diffuse palmoplantar keratodermas
      EC20.31 Focal palmoplantar keratodermas
      EC20.32 Papular palmoplantar keratodermas
      EC20.3Z Hereditary palmoplantar keratoderma of unspecified type
    EC20.Y Other specified genetic disorders of keratinisation
  EC21 Genetic defects of hair or hair growth
    EC21.0 Genetic defects of the hair shaft
    EC21.1 Genetic syndromes with abnormalities of the hair shaft
    EC21.2 Hereditary alopecia or hypotrichosis
    EC21.3 Genetic syndromes with alopecia or hypotrichosis
    EC21.4 Genetically-determined hypertrichosis
    EC21.Y Other specified genetic defects of hair or hair growth
    EC21.Z Genetic defects of hair or hair growth, unspecified
  EC22 Genetic defects of nails or nail growth
    EC22.0 Inherited deformities of nails
  EC23 Genetic disorders of skin pigmentation
    EC23.0 Non-syndromic genetically-determined hypermelanosis or lentiginosis
    EC23.1 Syndromic genetically-determined hypermelanosis or lentiginosis
    EC23.2 Albinism or other specified genetically-determined hypomelanotic disorders
      EC23.20 Oculocutaneous albinism
      EC23.2Y Other specified genetically-determined hypomelanotic disorders
    EC23.Y Other specified genetic disorders of skin pigmentation
    EC23.Z Genetic disorders of skin pigmentation, unspecified
  Genetically-determined epidermolysis bullosa
    EC30 Epidermolysis bullosa simplex
    EC31 Junctional epidermolysis bullosa
    EC32 Dystrophic epidermolysis bullosa
    EC33 Syndromic epidermolysis bullosa
    EC3Z Epidermolysis bullosa
  Genetic disorders affecting dermal collagen, elastin or other matrix proteins
    EC40 Pseudoxanthoma elasticum
    EC4Y Other specified genetic disorders affecting dermal matrix proteins
  Specified developmental anomalies affecting the skin
    EC50 Developmental anomalies of the umbilicus
    EC5Y Other specified developmental anomalies affecting the skin
  EC7Y Other specified genetic or developmental disorders affecting the skin
Sensory or psychological disorders affecting the skin
  Disturbances of cutaneous sensation
    EC90 Pruritus
      EC90.0 Pruritus due to skin disorder
      EC90.1 Pruritus due to systemic disorder
        EC90.10 Uraemic pruritus
        EC90.11 Cholestatic pruritus
        EC90.12 Haemodialysis-associated pruritus
        EC90.1Y Pruritus due to other specified systemic disorder
      EC90.2 Drug-induced pruritus
      EC90.3 Pruritus due to neurological disorder
      EC90.4 Psychogenic pruritus
      EC90.5 Anogenital pruritus
      EC90.6 Pruritus of unknown cause
      EC90.Y Pruritus of other specified type or aetiology
      EC90.Z Pruritus, unspecified
    EC91 Prurigo
      EC91.0 Nodular prurigo
      EC91.1 Atopic prurigo
      EC91.Z Prurigo, unspecified
    EC92 Mucocutaneous or cutaneous pain syndromes
      EC92.0 Penoscrotodynia
      EC92.1 Scalp dysaesthesia
    EC9Y Other specified disturbances of cutaneous sensation
  Mental conditions affecting the skin
    Self-inflicted skin disorders
      ED00 Artefactual skin disorder
      ED01 Simulated skin disease
      ED02 Painful bruising syndrome
      ED0Y Other specified self-inflicted skin disorders
    ED2Y Other specified mental conditions affecting the skin
  Neurological conditions affecting the skin
    ED30 Neuropathic skin damage
      ED30.0 Neuropathic skin ulceration
      ED30.Y Other specified neuropathic skin damage
    ED31 Burning feet syndrome
    ED3Y Cutaneous involvement in other specified neurological condition
Skin disorders involving specific cutaneous structures
  Disorders of the epidermis or epidermal appendages
    Disorders of epidermal keratinisation
      ED50 Ichthyoses
        ED50.0 Acquired ichthyosis
        ED50.Z Ichthyosis of unspecified type
      ED51 Diffuse epidermal hyperkeratosis or acanthosis
        ED51.0 Acanthosis nigricans
          ED51.00 Benign acanthosis nigricans
          ED51.0Y Other specified acanthosis nigricans
          ED51.0Z Acanthosis nigricans, unspecified
        ED51.Y Other specified hyperkeratotic or acanthotic dermatoses
        ED51.Z Diffuse epidermal hyperkeratosis or acanthosis, unspecified
      ED52 Porokeratoses
      ED53 Skin peeling
      ED54 Xerosis cutis or asteatosis
      ED55 Palmoplantar keratodermas
        ED55.0 Acquired palmoplantar keratodermas
        ED55.Z Palmoplantar keratoderma, unspecified
      ED56 Keratosis pilaris
      ED5Y Other specified disorders of epidermal keratinisation
    Disorders of skin colour
      ED60 Acquired hypermelanosis
        ED60.0 Physiological hypermelanosis
          ED60.00 Suntan
          ED60.01 Tanning due to exposure to artificial sources of ultraviolet radiation
        ED60.1 Melasma
        ED60.2 Postinflammatory hypermelanosis
        ED60.Y Hypermelanosis of other specified aetiology
        ED60.Z Hypermelanosis of unspecified aetiology
      ED61 Acquired melanotic macules or lentigines
        ED61.0 Freckles
        ED61.1 Mucosal melanosis
          ED61.10 Penile melanotic macule
          ED61.11 Vulval melanotic macule
          ED61.1Y Other specified mucosal melanosis
          ED61.1Z Mucosal melanosis, unspecified
        ED61.Y Other specified acquired melanotic macules or lentigines
        ED61.Z Acquired melanotic macules or lentigines, unspecified
      ED62 Endogenous non-melanin pigmentation
        ED62.0 Haemosiderin pigmentation of skin
        ED62.Y Other specified endogenous non-melanin pigmentation
        ED62.Z Endogenous non-melanin pigmentation, unspecified
      ED63 Acquired hypomelanotic disorders
        ED63.0 Vitiligo
        ED63.1 Hypomelanosis due to exposure to chemicals
        ED63.2 Postinflammatory hypomelanosis
        ED63.3 Vogt-Koyanagi-Harada syndrome
        ED63.Y Acquired hypomelanosis due to other specified disorder
        ED63.Z Acquired hypomelanosis of unknown or unspecified aetiology
      ED64 Abnormal skin pigmentation
      ED6Y Other specified disorders of skin pigmentation
    Disorders of hair
      ED70 Alopecia or hair loss
        ED70.0 Male pattern hair loss
        ED70.1 Female pattern hair loss
        ED70.2 Alopecia areata
          ED70.20 Patchy alopecia areata of scalp
          ED70.21 Alopecia totalis
          ED70.2Y Other specified forms of alopecia areata
          ED70.2Z Alopecia areata, unspecified
        ED70.3 Telogen effluvium
          ED70.30 Acute telogen effluvium
          ED70.31 Postpartum telogen effluvium
          ED70.3Y Telogen hair shedding due to other specified cause
          ED70.3Z Telogen effluvium unspecified
        ED70.4 Anagen effluvium
        ED70.5 Scarring alopecia
          ED70.50 Folliculitis decalvans
          ED70.51 Dissecting cellulitis
          ED70.5Y Scarring alopecia due to other specified cause
          ED70.5Z Scarring alopecia of unknown or unspecified aetiology
        ED70.Y Other specified alopecia or hair loss
        ED70.Z Alopecia, unspecified
      ED71 Hypertrichosis
      ED72 Hirsutism or syndromes with hirsutism
        ED72.0 Constitutional hirsutism
        ED72.1 Hirsutism associated with hyperandrogenaemia
        ED72.Z Hirsutism, unspecified
      ED73 Acquired disorders of the hair shaft
        ED73.0 Weathered hair
        ED73.1 Acquired changes in hair colour
          ED73.10 Premature canities
          ED73.11 Acquired poliosis
          ED73.1Z Acquired changes in hair colour, unspecified
        ED73.Y Other specified acquired disorders of the hair shaft
        ED73.Z Acquired disorders of the hair shaft, unspecified
      ED7Y Other specified disorders of hair
    Disorders of the hair follicle
      Acne or related disorders
        ED80 Acne
          ED80.0 Comedonal acne
          ED80.1 Superficial mixed comedonal and papulopustular acne
          ED80.2 Papulopustular acne
          ED80.3 Nodular acne
          ED80.4 Severe inflammatory acne
            ED80.40 Acne fulminans
            ED80.41 Acne conglobata
            ED80.4Y Other specified severe inflammatory acne
            ED80.4Z Severe inflammatory acne, unspecified
          ED80.5 Acne scarring
          ED80.6 Infantile acne
          ED80.Y Other specified acne
          ED80.Z Acne, unspecified
        ED81 Acneiform inflammatory disorders
          ED81.0 Folliculitis cruris pustulosa atrophicans
          ED81.1 Acneiform reactions to halogenated aromatic hydrocarbons
          ED81.Y Other specified acneiform inflammatory disorders
          ED81.Z Acneiform inflammatory disorders, unspecified
      ED90 Rosacea or related disorders
        ED90.0 Rosacea
          ED90.00 Erythematotelangiectatic rosacea
          ED90.01 Papulopustular rosacea
          ED90.02 Phymatous rosacea
          ED90.0Y Other specified rosacea
          ED90.0Z Rosacea, unspecified
        ED90.1 Periorificial dermatitis
        ED90.Y Other specified rosacea-like disorders
        ED90.Z Rosacea-like disorders unspecified
      ED91 Disorders of the sebaceous gland
        ED91.0 Heterotopic sebaceous glands
        ED91.1 Sebaceous gland hyperplasia
        ED91.2 Seborrhoea
        ED91.Y Other specified disorders of the sebaceous gland
        ED91.Z Disorders of the sebaceous gland, unspecified
      ED92 Disorders involving the apocrine follicular unit
        ED92.0 Hidradenitis suppurativa
        ED92.1 Apocrine sweat disorders
        ED92.Y Other specified disorders involving the apocrine follicular unit
        ED92.Z Disorders involving the apocrine follicular unit, unspecified
      ED9Y Other specified disorders involving the hair follicle
    Disorders of eccrine sweat glands or sweating
      EE00 Hyperhidrosis
        EE00.0 Localised hyperhidrosis
          EE00.00 Palmoplantar hyperhidrosis
          EE00.01 Axillary hyperhidrosis
          EE00.02 Craniofacial hyperhidrosis
          EE00.0Y Other specified localised hyperhidrosis
          EE00.0Z Localised hyperhidrosis, unspecified
        EE00.1 Primary generalised hyperhidrosis
        EE00.Z Hyperhidrosis, unspecified
      EE01 Hypohidrosis
        EE01.0 Hypohidrosis attributable to defective sudomotor innervation or function
        EE01.1 Hypohidrosis due to genetic abnormalities of eccrine gland structure or function
        EE01.2 Hypohidrosis of undetermined aetiology
        EE01.Y Other specified forms of hypohidrosis
        EE01.Z Hypohidrosis, unspecified
      EE02 Miliaria
        EE02.0 Neonatal miliaria
        EE02.Y Other specified forms of miliaria
        EE02.Z Miliaria, unspecified
      EE0Y Other specified disorders of eccrine sweat glands or sweating
    Disorders of the nail or perionychium
      EE10 Acquired deformities of the nail plate
        EE10.0 Abnormality of nail shape
        EE10.1 Abnormality of nail surface
          EE10.10 Nail pitting
          EE10.1Y Other specified abnormality of nail surface
          EE10.1Z Abnormality of nail surface, unspecified
        EE10.2 Onycholysis
        EE10.3 Nail hypertrophy
        EE10.4 Nail atrophy
        EE10.5 Nail dystrophy, not otherwise specified
        EE10.Y Other specified acquired deformities of the nail plate
        EE10.Z Acquired deformities of the nail plate, unspecified
      EE11 Acquired abnormalities of nail colour
        EE11.0 Melanonychia
        EE11.1 Yellow nail syndrome
        EE11.Y Other abnormalities of nail colour
        EE11.Z Acquired abnormalities of nail colour, unspecified
      EE12 Infections of the nail or perionychium
        EE12.0 Acute bacterial paronychia
        EE12.1 Onychomycosis
        EE12.Y Other specified infections of the nail or perionychium
        EE12.Z Infections of the nail or perionychium, unspecified
      EE13 Certain disorders affecting the nails or perionychium
        EE13.0 Nail fragility
        EE13.1 Ingrowing nail
          EE13.10 Ingrowing toenail
          EE13.11 Infected ingrowing toenail
          EE13.1Y Other specified ingrowing nail
          EE13.1Z Ingrowing nail, unspecified
        EE13.2 Chronic paronychia
        EE13.3 Nail disorder associated with specified dermatosis
        EE13.4 Nail disorder associated with specified systemic disease
        EE13.5 Eczematous nail dystrophy
        EE13.Y Other specified nail disorder
      EE1Y Other specified disorders of the nail or perionychium
      EE1Z Disorders of the nail or perionychium, unspecified
    Disorders of epidermal integrity
      EE20 Acute cutaneous distension syndrome
      EE21 Epidermal fragility
  Disorders of the dermis or subcutis
    Disorders of cutaneous connective tissue
      EE40 Atrophy or degeneration of dermal or subcutaneous connective tissue
        EE40.0 Corticosteroid-induced skin atrophy
        EE40.1 Stretch marks
          EE40.10 Stretch marks of pregnancy
          EE40.1Y Stretch marks of other specified aetiology
          EE40.1Z Stretch marks, unspecified
        EE40.2 Atrophic scarring of the skin
        EE40.3 Skin fragility
          EE40.30 Genetically-determined skin fragility
          EE40.31 Age-related skin fragility
          EE40.32 Purpura or bruising due to vascular fragility
        EE40.Y Other specified atrophy or degeneration of dermal or subcutaneous connective tissue
        EE40.Z Atrophy or degeneration of dermal or subcutaneous connective tissue, unspecified type
      EE41 Abnormalities of dermal elastin
        EE41.0 Cutis laxa
        EE41.1 Anetoderma
        EE41.Y Other specified dermatoses characterised by abnormal dermal elastin
        EE41.Z Abnormalities of dermal elastin, unspecified
      Poikiloderma
        EE50 Acquired poikiloderma
      Fibromatoses or keloids
        EE60 Keloid or hypertrophic scars
          EE60.0 Keloid
            EE60.00 Ear-lobe keloid
            EE60.0Y Other specified keloid
            EE60.0Z Keloid, unspecified
          EE60.1 Hypertrophic scar
          EE60.Y Other specified keloidal disorders
        EE61 Superficial fibromatoses
        EE6Y Other specified fibromatous disorders of skin or soft tissue
        EE6Z Fibromatosis of skin or soft tissue, unspecified
      EE70 Perforating dermatoses
        EE70.0 Acquired perforating dermatosis
        EE70.Y Other specified perforating dermatoses
        EE70.Z Perforating dermatoses, unspecified
      EE7Y Other specified disorders of cutaneous connective tissue
    Histiocytic-granulomatous disorders of the skin
      EE80 Necrobiotic granulomatous skin disorders
        EE80.0 Granuloma annulare
        EE80.1 Necrobiosis lipoidica
        EE80.Z Necrobiotic granulomatous skin disorders, unspecified
      EE81 Dermal dendrocyte, Class IIa histiocytoses
      EE8Y Other specified histiocytic-granulomatous disorders of the skin
      EE8Z Histiocytic-granulomatous disorders of the skin, unspecified
    Benign dermal lymphocytic or lymphoplasmacytic infiltrations or proliferations
      EE90 Benign lymphocytic infiltration of the skin
      EE91 Lymphocytoma cutis
    Disorders of subcutaneous fat
      EF00 Panniculitis
        EF00.0 Pancreatic enzyme panniculitis
        EF00.Y Panniculitis of other specified aetiology
        EF00.Z Panniculitis of undetermined or unspecified etiology
      EF01 Lipoatrophy or lipodystrophy
        EF01.0 Acquired partial lipodystrophy
        EF01.1 Localised lipoatrophy or lipodystrophy
        EF01.Y Other specified forms of lipodystrophy and lipoatrophy
        EF01.Z Lipodystrophy or lipoatrophy, unspecified
      EF02 Certain noninflammatory disorders of subcutaneous fat
        EF02.0 Fat hypertrophy
        EF02.1 Subcutaneous lipomatosis
        EF02.2 Lipoedema
        EF02.3 Cellulite
        EF02.Y Other specified noninflammatory disorders of subcutaneous fat
        EF02.Z Noninflammatory disorders of subcutaneous fat, unspecified
      EF0Y Other specified disorders of subcutaneous fat
  Disorders of cutaneous blood or lymphatic vessels
    Malformations involving cutaneous blood vessels
      EF20 Acquired malformations of cutaneous blood vessels
        EF20.0 Venous lake
        EF20.1 Angiokeratoma
        EF20.2 Lower limb venous telangiectases
        EF20.3 Spider telangiectasis
        EF20.4 Generalised essential telangiectasia
        EF20.Y Other specified acquired malformations of cutaneous blood vessels
        EF20.Z Acquired malformations of cutaneous blood vessels, unspecified
      EF2Z Cutaneous vascular malformation, unspecified
    Purpura or bruising
      EF30 Purpura or bruising due to disorders of coagulation
      EF31 Traumatic purpura
      EF3Y Other specified purpura
      EF3Z Purpura of unspecified aetiology
    EF40 Vasculitis or capillaritis involving the skin
      EF40.0 Capillaritis
      EF40.1 Vasculitis affecting small cutaneous blood vessels
        EF40.10 Urticarial vasculitis
        EF40.1Y Other specified vasculitis affecting small cutaneous blood vessels
      EF40.2 Localised cutaneous vasculitis
        EF40.20 Granuloma faciale
        EF40.2Y Other specified localised cutaneous vasculitis
      EF40.Z Cutaneous vasculitis unspecified
    Dermatoses attributable to hyperviscosity or microvascular occlusion
      EF50 Livedoid vasculopathy
      EF5Y Other specified dermatoses attributable to hyperviscosity or microvascular occlusion
    Dermatoses resulting from vascular insufficiency
      EF60 Ischaemic ulceration of skin
      Dermatoses due to venous disease
        EF70 Lower limb venous eczema
        EF7Y Other specified dermatoses due to venous disease
        EF7Z Dermatoses due to venous disease, unspecified
      EF9Y Other specified dermatoses resulting from vascular insufficiency
    Functional vascular disorders of the skin
      EG00 Vasodilatation of extremities
      EG01 Vasoconstriction of extremities
      EG02 Flushing disorders
Skin disorders involving certain specific body regions
  Skin disorders involving the head and neck
    EG30 Skin disorders localised to the scalp
      EG30.0 Scalp folliculitis
      EG30.1 Erosive pustular dermatosis of scalp
      EG30.2 Pityriasis amiantacea
      EG30.Y Other specified scalp disorders not elsewhere classifiable
      EG30.Z Skin disorders localised to the scalp, unspecified
    Disorders of the external ear involving the skin
      Inflammatory disorders of the external ear
        EG40 Contact dermatitis of external ear
          EG40.0 Allergic contact dermatitis of external ear
        EG4Y Other specified inflammatory disorder of external ear
        EG4Z Inflammatory disorder of external ear, unspecified
  Skin disorders involving the genital and perianal regions
    Dermatoses of the anus, perianal area or perineum
      EG60 Anal pruritus
      EG61 Infections of the anus or perianal skin
      EG62 Inflammatory dermatoses of the perianal area
      EG63 Sacrococcygeal pilonidal disease
        EG63.0 Sacrococcygeal pilonidal sinus
        EG63.1 Sacrococcygeal pilonidal cyst
        EG63.2 Sacrococcygeal pilonidal abscess
        EG63.Z Sacrococcygeal pilonidal disease, unspecified
    EG7Y Other specified skin disorders involving the genital and perianal regions
  EG9Y Skin disorders involving other specific body regions
  EG9Z Skin disorders involving certain specific body regions, unspecified
Skin disorders associated with pregnancy, the neonatal period or infancy
  Skin disorders specific to the perinatal or neonatal period
    Neonatal skin infection
